Mannosylfructose 6-phosphate (cpd18033) in ModelSEED biochemistry

formula C12H21O14P, charge -2; SMILES O=P([O-])([O-])OC[C@H]1O[C@@](CO)(O[C@H]2O[C@H](CO)[C@@H](O)[C@H](O)[C@@H]2O)[C@@H](O)[C@@H]1O; InChIKey PJTTXANTBQDXME-VJRJJCRKSA-L

Synonyms: 6-O-phosphonato-beta-D-fructofuranosyl alpha-D-mannopyranoside; beta-D-Fructofuranosyl-alpha-D-mannopyranoside 6F-phosphate; beta-D-fructofuranosyl alpha-D-mannopyranoside 6(F)-phosphate; beta-D-fructofuranosyl-alpha-D-mannopyranoside 6F-phosphate; mannosylfructose-phosphate

KEGG C18050; MetaCyc CPD-10683; ChEBI 58870

Formed in:
- D-fructose-6-phosphate + GDP-mannose <=> GDP + H+ + Mannosylfructose 6-phosphate (rxn14357, EC 2.4.1.246)
- GDP-mannose + beta-D-Fructose 6-phosphate <=> GDP + H+ + Mannosylfructose 6-phosphate (rxn15878, EC 2.4.1.246)
- H2O [inside] + ATP [inside] + Mannosylfructose 6-phosphate [outside] => ADP [inside] + Phosphate [inside] + H+ [inside] + Mannosylfructose 6-phosphate [inside] (rxn18493, EC 3.6.3.18)
- Mannosylfructose 6-phosphate [outside] <=> Mannosylfructose 6-phosphate [inside] (rxn29389)
- H+ [outside] + Mannosylfructose 6-phosphate [outside] <=> H+ [inside] + Mannosylfructose 6-phosphate [inside] (rxn29562)
Consumed in:
- H2O + Mannosylfructose 6-phosphate => Phosphate + Mannosylfructose (rxn13949, EC 3.1.3.79)